Regulon: SdaR regulon
Organism: Xanthomonas campestris pv. campestris str. ATCC 33913
Source: RegPrecise 3
Regulator type: Transcription factor
Regulation mode: activator
Size: 3 genes in 1 operons
Method: comparative genomics reconstruction; positions are relative to the first gene's start codon
Biological process: Glycerate utilization
Effector: D-glycerate
Regulator family: SdaR
Regulator locus tag: XCC4225
Regulog: SdaR - Xanthomonadales

Regulated operons:
- grtP-garK-sdaR. Site: GCTTGGGTGTTTGCACAAAA at -88 (score 5.1). Genes: grtP (XCC4227): D-glycerate transporter, GntP family; garK (XCC4226): Glycerate kinase (EC 2.7.1.31); sdaR (XCC4225): Glycerate utilization transcriptional regulator SdaR, SdaR family.
